Reaction: GDP + glutaredoxin (reduced) = dGDP + glutaredoxin (oxidized) + H2O
Not balanced or not checked.
Compounds:
- GDP (MNXM1103285; chebi:58189), C10H12N5O11P2, charge -3, SMILES NC1=NC2=C(N=CN2[C@@H]2O[C@H](COP(=O)([O-])OP(=O)([O-])[O-])[C@@H](O)[C@H]2O)C(=O)N1
- glutaredoxin (reduced) (MNXM741339; seedM:cpd15481)
- dGDP (MNXM436; chebi:58595), C10H12N5O10P2, charge -3, SMILES NC1=NC2=C(N=CN2[C@H]2C[C@H](O)[C@@H](COP(=O)([O-])OP(=O)([O-])[O-])O2)C(=O)N1
- glutaredoxin (oxidized) (MNXM729081; seedM:cpd15480)
- H2O (WATER; mnx:WATER), H2O, charge 0, SMILES [H]O[H]

The same reaction in each source database:
- ModelSEED: GDP + glutaredoxin (reduced) = H2O + dGDP + glutaredoxin (oxidized)

Names: ribonucleoside-diphosphate reductase (GDP) (glutaredoxin); RNDR2b

Source identifiers: ModelSEED rxn09232
MetaNetX MNXR146325
